L-isoleucine biosynthesis in Azobacteroides pseudotrichonymphae genomovar. CFP2

Class: Amino-acid biosynthesis

Sub-pathway: L-isoleucine from 2-oxobutanoate
Step 3 of 4: Dihydroxy-acid dehydratase, gene ilvD (CFPG_310), UniProt B6YQV1, EC 4.2.1.9
  (2R)-2,3-dihydroxy-3-methylbutanoate => 3-methyl-2-oxobutanoate + H2O [RHEA:24809]
  (2R,3R)-2,3-dihydroxy-3-methylpentanoate => (S)-3-methyl-2-oxopentanoate + H2O [RHEA:27694]
  Cofactors: [2Fe-2S] cluster, Mg(2+)
  Function: Functions in the biosynthesis of branched-chain amino acids. Catalyzes the dehydration of (2R,3R)-2,3-dihydroxy-3-methylpentanoate (2,3-dihydroxy-3-methylvalerate) into 2-oxo-3-methylpentanoate (2-oxo-3-methylvalerate) and of (2R)-2,3-dihydroxy-3-methylbutanoate (2,3-dihydroxyisovalerate) into 2-oxo-3-methylbutanoate (2-oxoisovalerate), the penultimate precursor to L-isoleucine and L-valine, respectively.
  Evidence for the pathway: by sequence model
